# CDC6
Organism: Homo sapiens

Complexes listed under this subunit:
1. BRCA1-IRIS-pre-replication complex: GMNN, ORC1, Q5YLB2, CDC6 [CORUM; PMID 15448696]